Reaction catalysed:
- CO + 2 oxidized [2Fe-2S]-[ferredoxin] + H2O = 2 reduced [2Fe-2S]-[ferredoxin] + CO2 + 2 H(+)
Rhea reactions: CO + 2 oxidized [2Fe-2S]-[ferredoxin] + H2O = 2 reduced [2Fe-2S]-[ferredoxin] + CO2 + 2 H(+) (RHEA:21040)
Cofactors recorded on its proteins: [4Fe-4S] cluster (27), [Ni-4Fe-4S] cluster (17), [Ni-4Fe-5S] cluster (9), [2Fe-2S] cluster (1), [Ni-Fe-S] cluster (1)
Pathways recorded on its proteins:
- One-carbon metabolism; methanogenesis from acetate (9)

Swiss-Prot proteins (27 in 14 organisms):
- Archaeoglobus fulgidus (strain ATCC 49558 / DSM 4304 / JCM 9628 / NBRC 100126 / VC-16): cdhA1 (O29165), cdhA2 (O30274), cooS (O28429)
- Carboxydothermus hydrogenoformans (strain ATCC BAA-161 / DSM 6008 / Z-2901): cooS1 (P59934), cooS2 (Q9F8A8)
- Methanocaldococcus jannaschii (strain ATCC 43067 / DSM 2661 / JAL-1 / JCM 10045 / NBRC 100440) (Methanococcus jannaschii): cdhA (Q57617), cooS (Q58138)
- Methanococcoides burtonii (strain DSM 6242 / NBRC 107633 / OCM 468 / ACE-M): cdhA (Q12XL7)
- Methanopyrus kandleri (strain AV19 / DSM 6324 / JCM 9639 / NBRC 100938): cdhA1 (Q8TXF7), cooS (Q8TXX3)
- Methanosarcina acetivorans (strain ATCC 35395 / DSM 2834 / JCM 12185 / C2A): cdhA1 (Q8TRZ4), cdhA2 (Q8TJC6), cdhA3 (Q8THW2), cooS1 (Q8TKW2), cooS2 (Q8TR73)
- Methanosarcina barkeri (strain Fusaro / DSM 804): cdhA1 (Q46G04)
- Methanosarcina mazei (strain ATCC BAA-159 / DSM 3647 / Goe1 / Go1 / JCM 11833 / OCM 88) (Methanosarcina frisia): cdhA1 (Q49161), cdhA2 (Q49163), cooS1 (Q8Q0L5), cooS2 (Q8PUN1)
- Methanosarcina thermophila: cdhA1 (Q08368), cdhA2 (Q9C4Z4)
- Methanothermobacter thermautotrophicus (strain ATCC 29096 / DSM 1053 / JCM 10044 / NBRC 100330 / Delta H) (Methanobacterium thermoautotrophicum): cdhA (O27743)
- Methanothrix soehngenii (Methanosaeta concilii): cdhA (P26692)
- Neomoorella thermoacetica (Clostridium thermoaceticum): P27989
- Nitratidesulfovibrio vulgaris (strain ATCC 29579 / DSM 644 / CCUG 34227 / NCIMB 8303 / VKM B-1760 / Hildenborough) (Desulfovibrio vulgaris): cooS (Q72A99)
- Rhodospirillum rubrum: cooS (P31896)

This is EC 1.2.7.4, anaerobic carbon-monoxide dehydrogenase.
Other names: carbon-monoxide dehydrogenase (ferredoxin); Ni-CODH
Class: Oxidoreductases (EC 1.-.-.-) > Acting on the aldehyde or oxo group of donors (EC 1.2.-.-) > With an iron-sulfur protein as acceptor (EC 1.2.7.-)
Comments:
- This prokaryotic enzyme catalyzes the reversible reduction of CO2 to CO.
- The electrons are transferred to redox proteins such as ferredoxin.
- In purple sulfur bacteria and methanogenic archaea it catalyzes the oxidation of CO to CO2, which is incorporated by the Calvin-Benson-Basham cycle or released, respectively.
- In acetogenic and sulfate-reducing microbes it catalyzes the reduction of CO2 to CO, which is incorporated into acetyl CoA by EC 2.3.1.169, with which the enzyme forms a tight complex in those organisms.
- In purple sulfur bacteria the enzyme forms complexes with the Ni-Fe-S protein EC 1.12.7.2 which catalyze the overall reaction: CO + H2O = CO2 + H2. cf. EC 1.2.5.3.
- Formerly EC 1.2.99.2.
